Ligand: AZD5438
Type: synthetic organic

Targets:
cyclin dependent kinase 1 [CDK1] (inhibitor, inhibition; pIC50 7.8; human; PMID 19509270)
cyclin dependent kinase 2 [CDK2] (inhibitor, inhibition, selective; pIC50 8.2; human; PMID 19509270)
cyclin dependent kinase 9 [CDK9] (inhibitor, inhibition; pIC50 7.7; human; PMID 19509270)